Vesicular SNARE complex SSO1-SPO20-SNC2
Organism: Saccharomyces cerevisiae S288C
Complex Portal accession: CPX-5466
Also called: Soluble N-ethylmaleimide-sensitive factor (NSF) attachment receptor complex

SNARE complex required for the fusion of post-Golgi secretory vesicles with the pre-spore membrane. Mediates membrane fusion through the spontaneous assembly of four complementary SNARE (soluble N-ethylmaleimide-sensitive factor attachment protein receptors) motifs. SNAREs bind to each other in-trans, that is, with SNAREs anchored in each apposed tethered membrane. The assembly process leads to a tight connection between the linked membranes and initiates membrane fusion. SPO20 induction is sporulation-specific.

Properties: When interacting sets of SNAREs are combined, the SNARE motifs spontaneously associate to form elongated coiled coils of four intertwined, parallel alpha-helices (a SNAREpin), with each helix being provided by a different SNARE motif. The centre of the bundle contains 16 stacked layers of interacting side chains. These layers are largely hydrophobic, except for a central 0 layer that contains three highly conserved glutamine (Q) residues and one highly conserved arginine (R) residue. SNARE motifs are classified into Qa-, Qb-, Qc- and R-SNAREs and the hetero-oligomeric SNARE complexes that drive membrane fusion require that each parallel four-helix bundles is invariant and contains one each of the Qa-, Qb-, Qc- and R-SNAREs. SEC9 provides both Qb and Qc SNAREpin from its N- and C-terminal SNARE domain respectively.

Gene Ontology: sporulation (GO:0043934); prospore membrane (GO:0005628); Golgi vesicle fusion to target membrane (GO:0048210); ascospore-type prospore assembly (GO:0031321); intracellular protein transport (GO:0006886); vesicle fusion (GO:0006906); SNARE complex (GO:0031201)

Components:
1. SSO1 (Protein SSO1, UniProt P32867)
2. SNC2 (Synaptobrevin homolog 2, UniProt P33328)
3. SPO20 (Sporulation-specific protein 20, UniProt Q04359)

Evidence: biological system reconstruction evidence based on paralogy evidence used in manual assertion (ECO:0005546)
References: PMID 16912714, PMID 24119662, PMID 11839791, PMID 10924463, PMID 20521906